Candidate Homo sapiens genes, from OCR of the figure and alias matching: INPP5E

Caption: Biosynthetic pathways of the major volatile compound classes and selected examples of volatiles from these classes that are discussed in this review. Fatty acid‐derived VOCs (including GLVs and methyljasmonate) are produced from C18 fatty acids, produced through the acetate pathway that gets its substrate, acetyl‐coA, from glycolysis (Fu et al., ). Acetyl‐coA from glycolysis is also the substrate for the cytosolic mevalonic acid (MVA) pathway, while pyruvate from glycolysis is the substrate for the plastidic methylerythritol phosphate (MEP) pathway (Beyraghdar Kashkooli et al., ; Pichersky and Raguso, ). The benzenoids and phenylpropanoids are produced through the shikimate pathway that gets its substrates from glycolysis and the pentose phosphate pathway (Widhalm et al., ; Santos‐Sánchez et al., ).
Paper: The role of volatiles in plant communication. Harro Bouwmeester, et al. Plant J. 2019 Dec;100(5):892-907. PMC6899487, F1
Pathway figure: Biosynthetic pathways of the major volatile compound classes and selected examples of volatiles from these classes that are discussed in this review
